Gstp1: innate immunity interactions
Curated in InnateDB. Organism: Mus musculus.

- Eed physically associates with Gstp1 (physical association). coimmunoprecipitation, stem cell, embryo, PMID 24457600
- FANCC physically associates with Gstp1 (physical association). coimmunoprecipitation, lymphocyte, bone marrow cell line, PMID 11433346
- Fancc physically associates with Gstp1 (physical association). pull down, lymphocyte, bone marrow cell line, PMID 11433346
- Mapk8 physically associates with Gstp1 (physical association). coimmunoprecipitation, fibroblast, PMID 10064598